Pathway figure: Targeting Fibroblast Growth Factor Pathways in Prostate Cancer
Paper: Targeting Fibroblast Growth Factor Pathways in Prostate Cancer. Paul Corn, et al. Clin Cancer Res. ;19(21):5856-5866. PMC3926427
Possible Homo sapiens genes, matched automatically to the figure's text: FGFR1, PARK7, FGF9, FGF2, FGF8, FGF10

Caption: A. A model of prostate cancer-stroma interaction mediated by FGFR and ligands. FGFR1 is expressed by prostate cancer cells, osteoblasts and endothelial cells. FGF2 is produced by prostate cancer cells and induces osteogenesis, bone remodeling, and angiogenesis. Angiogenesis in turn favors prostate cancer progression. Prostate mesenchymal cell production of FGF2/FGF10 activate FGFR1 in prostate cancer cells leading cancer progression. FGF8/FGF9 is produced by prostate cancer cells during growth in bone (bone metastases) and induces osteogenesis and bone remodeling. Activated osteoblasts induce angiogenesis. B. Inhibition of the FGF pathway can affect tumor progression by targeting multiple biological pathways.
